Pathway figure: Pridopidine promotes BDNF/TrkB signaling and restores ER calcium levels in the corticostriatal pathway
Paper: Large-scale transcriptomic analysis reveals that pridopidine reverses aberrant gene expression and activates neuroprotective pathways in the YAC128 HD mouse. Rebecca Kusko, et al. Mol Neurodegener. 2018;13:25. PMC5963017, F1

Caption: Pridopidine promotes BDNF/TrkB signaling and restores ER calcium levels in the corticostriatal pathway. a Shown is a schematic representation of the motor circuit in mammals. Motor cortical neurons project to the striatum and form excitatory (glutamate, green line) synapses with D1 and D2 receptor-expressing neurons (D1 and D2, blue box). Inhibitory D1 receptor-expressing neurons make GABAergic connections (GABA, red line) with the pars reticulata of the substantia nigra (SNr). In contrast, D2 receptor-expressing neurons follow an indirect pathway and send GABAergic projections to the external segment of the globus pallidus (GPe). In turn, GABAergic neurons of the GPe project to the subthalamic nucleus (STN), and excitatory STN neurons send efferents to the SNr GABAergic projections that innervate thalamus, and the thalamus completes the basal ganglia-thalamocortical circuitry by sending excitatory projections to the motor cortex. b In the WT striatum, the huntingtin (Htt) protein facilitates axonal transport of synaptic vesicles carrying brain-derived neurotrophic factor (BDNF) and glutamate to the active zone of cortical neurons. Released glutamate and BDNF bind to their targets on the postsynaptic density of striatal neurons, including N-methyl-D-aspartate (NMDA) receptors and tropomyosin receptor kinase B (TrkB) receptors, respectively. c In Huntington disease, mutant Htt (mHtt) interferes with the axonal transport process, disrupting normal release of BDNF and consequently TrkB signaling in the striatum. In addition, endoplasmic reticulum (ER) calcium is also perturbed in the striatum during HD progression. d Shown is a proposed mechanism of action for pridopidine in the corticostriatal pathway. Treatment with pridopidine has been previously shown to improve both sigma 1 receptor (σ1r)-dependent BDNF release in neuroblastoma cells, increase striatal BDNF levels in HD mice and restore proper ER levels of Ca2+ via direct activation of σ1r in cortical and striatum co-cultures
